MNXR168404: reaction in the MetaNetX namespace

Reaction: 1-hexadecanoyl-2-(9Z,12Z-octadecadienoyl)-sn-glycero-3-phosphocholine + 1'-[1,2-di-(9Z,12Z-octadecadienoyl)-sn-glycero-3-phospho]-3'-[1-(9Z,12Z-octadecadienoyl)-sn-glycero-3-phospho]-glycerol = 1-hexadecanoyl-sn-glycero-3-phosphocholine + 1',3'-bis-[1,2-di-(9Z,12Z-octadecadienoyl)-sn-glycero-3-phospho]-glycerol
Mass and charge balanced.
Compounds:
- 1-hexadecanoyl-2-(9Z,12Z-octadecadienoyl)-sn-glycero-3-phosphocholine (MNXM1107143; chebi:73002), C42H80NO8P, charge 0, SMILES CCCCC/C=C\C/C=C\CCCCCCCC(=O)O[C@H](COC(=O)CCCCCCCCCCCCCCC)COP(=O)([O-])OCC[N+](C)(C)C
- 1'-[1,2-di-(9Z,12Z-octadecadienoyl)-sn-glycero-3-phospho]-3'-[1-(9Z,12Z-octadecadienoyl)-sn-glycero-3-phospho]-glycerol (MNXM47066; chebi:83580), C63H110O16P2, charge -2, SMILES CCCCC/C=C\C/C=C\CCCCCCCC(=O)OC[C@@H](O)COP(=O)([O-])OCC(O)COP(=O)([O-])OC[C@@H](COC(=O)CCCCCCC/C=C\C/C=C\CCCCC)OC(=O)CCCCCCC/C=C\C/C=C\CCCCC
- 1-hexadecanoyl-sn-glycero-3-phosphocholine (MNXM1107742; chebi:72998), C24H50NO7P, charge 0, SMILES CCCCCCCCCCCCCCCC(=O)OC[C@@H](O)COP(=O)([O-])OCC[N+](C)(C)C
- 1',3'-bis-[1,2-di-(9Z,12Z-octadecadienoyl)-sn-glycero-3-phospho]-glycerol (MNXM47092; chebi:83581), C81H140O17P2, charge -2, SMILES CCCCC/C=C\C/C=C\CCCCCCCC(=O)OC[C@H](COP(=O)([O-])OCC(O)COP(=O)([O-])OC[C@@H](COC(=O)CCCCCCC/C=C\C/C=C\CCCCC)OC(=O)CCCCCCC/C=C\C/C=C\CCCCC)OC(=O)CCCCCCC/C=C\C/C=C\CCCCC

The same reaction in each source database:
- Rhea 43796: 1'-[1,2-di-(9Z,12Z-octadecadienoyl)-sn-glycero-3-phospho]-3'-[1-(9Z,12Z-octadecadienoyl)-sn-glycero-3-phospho]-glycerol + 1-hexadecanoyl-2-(9Z,12Z-octadecadienoyl)-sn-glycero-3-phosphocholine = 1',3'-bis-[1,2-di-(9Z,12Z-octadecadienoyl)-sn-glycero-3-phospho]-glycerol + 1-hexadecanoyl-sn-glycero-3-phosphocholine
